RBFOX2: innate immunity interactions
Curated in InnateDB. Organism: Homo sapiens.

- BMI1 interacts with RBFOX2 (physical association). coimmunoprecipitation, epithelial cell, prostate gland, PMID 24457600; affinity chromatography technology, PMID 24457600
- RBFOX2 interacts with ELAVL1 (physical association; RBFOX2 rna). anti bait coimmunoprecipitation, epithelial cell, cervical cancer cell line, PMID 19322201